A lipid-related gene of Homo sapiens (LIPID MAPS Proteome Database).

Summary: This gene encodes a member of the PSCD (pleckstrin homology, Sec7 and coiled-coil domains) family. PSCD family members have identical structural organization that consists of an N-terminal coiled-coil motif, a central Sec7 domain, and a C-terminal pleckstrin homology (PH) domain. The coiled-coil motif is involved in homodimerization, the Sec7 domain contains guanine-nucleotide exchange protein (GEP) activity, and the PH domain interacts with phospholipids and is responsible for association of PSCDs with membranes. Members of this family appear to mediate the regulation of protein sorting and membrane trafficking. This encoded protein is involved in the control of Golgi structure and function, and it may have a physiological role in regulating ADP-ribosylation factor protein 6 (ARF) functions, in addition to acting on ARF1. [provided by RefSeq, Jul 2008]
Function: Promotes guanine-nucleotide exchange on ARF1 and ARF6. Promotes the activation of ARF factors through replacement of GDP with GTP. {ECO
Similarity: Contains 1 PH domain. {ECO
Similarity: Contains 1 SEC7 domain. {ECO
Subcellular Location: Cytoplasm, cytosol. Cell membrane; Peripheral membrane protein. Note=Translocates from the cytosol to membranes enriched in phosphatidylinositol 3,4,5-trisphosphate.
Subunit: Interacts with GRASP (By similarity). Interacts with ARF6.
Tissue Specificity: Almost absent from liver, thymus and peripheral blood lymphocytes.
KEGG pathways: Endocytosis
GO function: ARF guanyl-nucleotide exchange factor activity (IDA); phosphatidylinositol-3,4,5-trisphosphate binding (IDA)
GO process: establishment of epithelial cell polarity (IEA); Golgi vesicle transport (IMP); positive regulation of cell adhesion (IEA); positive regulation of GTPase activity (IDA); regulation of ARF protein signal transduction (IEA); regulation of cell adhesion (IBA)
GO component: cytosol (IDA); extrinsic component of cytoplasmic side of plasma membrane (IDA); plasma membrane (IDA); ruffle (IEA)
Domains: Pleckstrin homology domain; Pleckstrin homology-like domain; Sec7 domain; Sec7 domain, alpha orthogonal bundle

Together, these records describe CYTH3, cytohesin 3 (Homo sapiens).